Operon: yeeED
Species: Escherichia coli K-12 MG1655
Database: RegulonDB 14.5
Location: 2084226-2085525, reverse strand
Promoter sequences: the transcription start is the capital letter

Genes in order:
1. tsuA (b2013): thiosulfate transporter
2. tsuB (b2012): putative thiosulfate sulfurtransferase

Transcription units:
- tsuA, tsuB, from promoter yeeEp, start -27 from tsuA, sequence gttctaatttagagaatttggttattggtctgcattccaccagtcatgaataatttcctcAttaacattcatctggttaat. Weak evidence.
